Published model iCR744: genome-scale metabolic model of an organism that the file does not name

The model has 832 reactions, 790 metabolites and 744 genes. Metabolites by compartment: cytoplasm 721, extracellular 69.
The model file names no subsystems; reactions are grouped by the subsystem or pathway that their identifiers have in BiGG, VMH, KEGG or MetaCyc, so a group may be only a fragment of its pathway.

Subsystems (reactions, genes):
- Reactions with no subsystem: 118, 121
- Cofactor and Prosthetic Group Biosynthesis: 87, 69
- Transport: 68, 133
- Exchange/demand reaction: 47, 0
- Nucleotide Salvage Pathway: 45, 21
- Membrane Lipid Metabolism: 41, 33
- Alternate Carbon Metabolism: 40, 36
- Cell Envelope Biosynthesis: 30, 29
- Arginine and proline metabolism: 24, 21
- Exchange and demand reactions: 22, 0
- tRNA charging: 20, 21
- Purine and Pyrimidine Biosynthesis: 20, 18
- Valine, leucine, and isoleucine metabolism: 18, 21
- Lipopolysaccharide Biosynthesis / Recycling: 17, 15
- Glycolysis / Gluconeogenesis: 16, 20
- Threonine and Lysine Metabolism: 15, 16
- Tyrosine, Tryptophan, and Phenylalanine Metabolism: 13, 15
- Histidine metabolism: 10, 13
- Oxidative Phosphorylation: 10, 36
- Aromatic Compound degradation: 9, 9
- Citric Acid Cycle: 9, 16
- Folate Metabolism: 8, 9
- Transport, extracellular: 8, 3
- Methionine Metabolism: 7, 5
- Alanine and Aspartate Metabolism: 6, 9
- Pyruvate metabolism: 6, 7
- Vitamins and Cofactor Biosynthesis: 6, 4
- Cysteine Metabolism: 5, 6
- Amino acids and related molecules: 5, 6
- Anaplerotic Reactions: 5, 6
- Pentose phosphate pathway: 5, 4
- Nitrogen metabolism: 4, 4
- Glycine and Serine Metabolism: 4, 7
- Fatty Acid Degradation: 4, 6
- Fatty acid activation: 4, 5
- Glycine, serine, alanine, and threonine metabolism: 3, 4
- Carbohydrates and related molecules: 3, 2
- Glyoxylate Metabolism: 3, 1
- Glutamate metabolism: 3, 4
- Lipids: 3, 8
- Inorganic Ion Transport and Metabolism: 3, 2
- Amino Acid Metabolism: 2, 2
- Propanoate metabolism: 2, 3
- Butanoate metabolism: 2, 2
- Glycerophospholipid metabolism: 2, 2
- Central Metabolism: 2, 2
- Glutathione metabolism: 2, 2
- Glyoxylate and dicarboxylate metabolism: 2, 2
- Methylglyoxal Metabolism: 2, 2
- Pyrimidine catabolism: 2, 2
- Purine synthesis: 2, 2
- Nucleotide interconversion: 2, 1
- ATP-driven transport: 2, 6
- Valine, leucine and isoleucine degradation: 2, 2
- Galactose metabolism: 1, 1
- Cell wall: 1, 1
- Methionine and cysteine metabolism: 1, 1
- Phenylalanine, tyrosine and tryptophan biosynthesis: 1, 1
- Urea cycle/amino group metabolism: 1, 1
- 1 2 Propanediol Catabolism: 1, 1
- Inositol Metabolism: 1, 1
- Pentose and glucuronate interconversions: 1, 1
- Fructose and mannose metabolism: 1, 1
- Peptidoglycan Metabolism: 1, 0
- Methane metabolism: 1, 2
- Biotin metabolism: 1, 1
- Tetrahydramethanopterin Biosynthesis: 1, 1
- Heme synthesis: 1, 1
- Vitamin B6 metabolism: 1, 1
- Folate biosynthesis: 1, 1
- Peptidoglycan biosynthesis: 1, 1
- Aminosugar metabolism: 1, 1
- Terpenoid backbone biosynthesis: 1, 2
- Purine catabolism: 1, 1
- Purine metabolism (De novo): 1, 2
- Aromatic Compounds Degradation, Nicotinic acid pathway: 1, 1
- Phosphate and sulfur: 1, 2
- Sulfur metabolism: 1, 2
- Respiration: 1, 8
- Metal Respiration: 1, 0
- Biomass and maintenance functions: 1, 0
- Selenoamino acid metabolism: 1, 1
- Porphyrin and chlorophyll metabolism: 1, 1
- Riboflavin metabolism: 1, 1
- Polyprenyl Metabolism: 1, 1
- CoA Catabolism: 1, 1

Biomass reaction R.ferrireducens Biomass Equation: 0.00034 4hba + 59.81 atp + 0.000345 coa + 0.00104 dna_Eco + 0.00069 fad + 0.1598 glycogen + 59.81 h2o + 3.4e-05 hemeO + 0.00102 hmfurn + 0.00908 lps_EC + 0.0022 nadh + 0.0017 nadph + 0.02614 peptido_EC + 0.00256 plipid_Eco + 0.005088 protein_Eco + 0.03527 ptrc + 3.4e-05 pydx5p + 0.006566 rna_Eco + 0.00713 spmd + 0.05 thf + 0.00034 thmpp + 0.00034 ubq8h2 + 0.003 udpg => 59.81 adp + 59.81 h + 59.81 pi